# CXCR signaling (cancer)
KEGG network variation map nt06224, Homo sapiens
Category: Disease view; Cancer signaling

Members:
* CXCR-GNB/G-ERK signaling pathway (N00152): CXCL8 -> CXCR2 -> GNB/G -> RAS -> RAF1 -> MEK -> ERK
* KSHV vGPCR to GNB/G-ERK signaling pathway (N00157): vGPCR -> GNB/G
* CCR/CXCR-GNB/G-PI3K-RAC signaling pathway (N00153): (CC,CXC) -> (CCR,CXCR) -> GNB/G -> PI3Kgamma -> PREX1 -> RAC1
* KSHV vGPCR to GNB/G-PI3K-JNK signaling pathway (N00178): vGPCR -> GNB/G
* CXCR-GNB/G-PI3K-AKT signaling pathway (N00154): CXCL8 -> CXCR2 -> GNB/G -> PI3Kgamma -> PIP3 -> AKT -> MTOR
* KSHV vGPCR to GNB/G-PI3K-AKT signaling pathway (N00158): vGPCR -> GNB/G
